# resveratrol 4'-O-methyltransferase
EC 2.1.1.399
Also called: AcOMT1

Reactions in KEGG:
  S-Adenosyl-L-methionine + Resveratrol <=> S-Adenosyl-L-homocysteine + 4'-O-Methyl-trans-resveratrol (R13428)

Pathways:
  Stilbenoid, diarylheptanoid and gingerol biosynthesis (map00945)

Orthologs:
  resveratrol 4'-O-methyltransferase (OMT1, K27984)
